6-carboxyhexanoate---CoA ligase
EC 6.2.1.14
Class: Ligases > Forming carbon-sulfur bonds > Acid-thiol ligases
Systematic name: 6-carboxyhexanoate:CoA ligase (AMP-forming)
Also called: 6-carboxyhexanoyl-CoA synthetase; pimelyl-CoA synthetase

Reaction
* ATP + 6-carboxyhexanoate + CoA = AMP + diphosphate + 6-carboxyhexanoyl-CoA

Reactions in KEGG
* ATP + Pimelate + CoA <=> AMP + Diphosphate + Pimeloyl-CoA (R03209)

Substrates
* ATP; 6-carboxyhexanoate; CoA

Products
* AMP; diphosphate; 6-carboxyhexanoyl-CoA

Pathways
* Biotin metabolism (map00780)
* Metabolic pathways (map01100)

Orthologs
* 6-carboxyhexanoate--CoA ligase (bioW, K01906)

History
* EC 6.2.1.14 created 1983

References
* Izumi Y et al. Synthesis of biotin-vitamers from pimelic acid and coenzyme A by cell-free extracts of various bacteria. Biochim Biophys Acta 264:210-3 (1972) PMID:4623286
* Izumi Y et al. The pimelyl-CoA synthetase responsible for the first step in biotin biosynthesis by microorganisms. Agric Biol Chem 38:2257-2262 (1974)
